Zymomonas mobilis ZM4 (BioModels BIOMD0000001088): Fluorobenzoate degradation
Organism: Zymomonas mobilis
2 reactions and 2 genes.
The model assigns no subsystems; reactions are grouped by the KEGG pathway of their KEGG reaction, so a group may be only a fragment of its pathway.

1. carboxymethylenebutenolidase, EC 3.1.1.45
   H2O;Water + 5-Fluoromuconolactone -> 2-Maleylacetate; 4-Oxohex-2-enedioate; Maleylacetate + Hydrofluoric acid; Hydrogen fluoride; Fluoride  (cytoplasm)
   Genes: Q5NMT5 [ZMO1351] or Q5NKZ4 [ZMO1992]

2. carboxymethylenebutenolidase, EC 3.1.1.45
   H2O;Water + 4-Fluoromuconolactone -> 2-Maleylacetate; 4-Oxohex-2-enedioate; Maleylacetate + Hydrofluoric acid; Hydrogen fluoride; Fluoride  (cytoplasm)
   Genes: Q5NMT5 [ZMO1351] or Q5NKZ4 [ZMO1992]